PQQH2 (cpd00986) in ModelSEED biochemistry

formula C14H5N2O8, charge -3, mass 329.0; SMILES O=C([O-])c1cc2c([O-])c(O)c3[nH+]c(C(=O)[O-])cc(C(=O)[O-])c3c2[nH]1; InChIKey QZMUBZJJJKIXKV-UHFFFAOYSA-K

Synonyms: 4-hydroxy-5-oxido-1H-pyrrolo[2,3-f]quinoline-2,7,9-tricarboxylate; Reduced pyrroloquinoline-quinone; pyrroloquinoline quinol; reduced pyrroloquinoline-quinone

KEGG C01359; MetaCyc CPD-104, CPD-15119; ChEBI 77660; BiGG pqqh2

Formed in:
- H2O + Acetaldehyde + Pyrroloquinoline-quinone => Acetate + H+ + PQQH2 (rxn00749, EC 1.2.99.3)
- Pyrroloquinoline-quinone + Methanol <=> Formaldehyde + PQQH2 (rxn00847, EC 1.1.99.8)
- Pyrroloquinoline-quinone + Quinate => 5-Dehydroquinate + PQQH2 (rxn01364, EC 1.1.5.8, 1.1.99.25)
- Pyrroloquinoline-quinone + Shikimate => PQQH2 + 3-Dehydroshikimate (rxn01742, EC 1.1.5.8, 1.1.99.25)
- H2O + Pyrroloquinoline-quinone + 2-Propyn-1-al => H+ + Propynoate + PQQH2 (rxn02520, EC 1.2.99.3)
- H2O + Pyrroloquinoline-quinone + 3-Butyn-1-al => H+ + PQQH2 + 3-Butynoate (rxn03469, EC 1.2.99.3)
- Pyrroloquinoline-quinone + Ethanol <=> Acetaldehyde + PQQH2 (rxn03517, EC 1.1.2.8)
- Pyrroloquinoline-quinone + 2-Chloroethanol <=> PQQH2 + 2-Chloroethanal (rxn03597, EC 1.1.2.8)
- H2O + Pyrroloquinoline-quinone + Betaine aldehyde => H+ + BET + PQQH2 (rxn11931, EC 1.1.99.1)
- Pyrroloquinoline-quinone + Choline => Betaine aldehyde + PQQH2 (rxn11935, EC 1.1.99.1)
- D-Glucose + Pyrroloquinoline-quinone => Gluconolactone + PQQH2 (rxn12200)
- Pyrroloquinoline-quinone + L-Inositol => PQQH2 + 1-Keto-D-chiro-inositol (rxn46573)
- Pyrroloquinoline-quinone + L-Inositol => 2-Inosose + PQQH2 (rxn49808)
Consumed in:
- PQQH2 + 2-Propyn-1-al <=> Pyrroloquinoline-quinone + NA 1986 (rxn03431, EC 1.1.2.8)
- PQQH2 + 3-Butyn-1-al <=> Pyrroloquinoline-quinone + 3-Butyn-1-ol (rxn03470)
- O2 + 2 PQQH2 => 2 H2O + 2 Pyrroloquinoline-quinone (rxn11945, EC 1.3.3.-)
- PQQH2 <=> 2 H+ + Pyrroloquinoline-quinone (rxn12199)
- GLCN [outside] + PQQH2 [outside] <=> 2 H+ [inside] + Pyrroloquinoline-quinone [outside] + GLCN [inside] (rxn12363)